Curated chemical-gene interactions, Comparative Toxicogenomics Database
Organism: Homo sapiens

Interactions in context:
- the compound inhibits the reaction [Doxorubicin results in increased cleavage of and results in increased activity of CASP3 protein] (PMID 17285121)
- the compound inhibits the reaction [Doxorubicin results in increased cleavage of and results in increased activity of CASP9 protein] (PMID 17285121)
- the compound inhibits the reaction [Doxorubicin results in increased cleavage of PARP1 protein] (PMID 17285121)
- the compound inhibits the reaction [Doxorubicin results in increased expression of TP53 protein] (PMID 17285121)

Compound: 7-monohydroxyethylrutoside (MeSH C522803)
